An enzyme

This enzyme is Deleted entry.
EC 2.1.1.81
Class: Transferases > Transferring one-carbon groups > Methyltransferases

## Comment
  Deleted entry: nicotine N-methyltransferase. Now included with EC 2.1.1.49 amine N-methyltransferase

## History
  EC 2.1.1.81 created 1989, deleted 1990
